Regulon: ModE regulon
Species: Acinetobacter baumannii AB0057
Database: RegPrecise 3
Biological process: Molybdenum homeostasis
Effector: Molybdate
Regulator family: ModE
Regulator locus tag: AB57_1979
Regulog: ModE - Moraxellaceae
Regulator type: Transcription factor
Regulation mode: repressor (activator)
Size: 3 genes in 1 operons
Method: comparative genomics reconstruction; positions are relative to the first gene's start codon

Regulated operons:
- modA-modB-modC. Site: AGCGCTATATTCTTAAGTATATATCGCT at -56 (score 5.9). Genes: modA (AB57_1980): Molybdate ABC transporter, substrate-binding protein; modB (AB57_1981): Molybdate ABC transporter, permease protein; modC (AB57_1982): Molybdate ABC transporter, ATP-binding protein.
